acvr1ba (ZFIN:ZDB-GENE-980526-527)
GO-CAM causal activity model. Organism: Danio rerio.

Annotated activities:
- acvr1ba acts causally upstream of or within endoderm formation [PMID 9651684]
- acvr1ba acts causally upstream of or within dorsal/ventral pattern formation [PMID 11165484]
- acvr1ba acts causally upstream of or within fin regeneration [PMID 17683938]
- acvr1ba acts causally upstream of or within endodermal cell fate determination [PMID 9651684]
- acvr1ba acts causally upstream of or within mesoderm formation [PMID 16672336]